Pathway figure: Targeting FANCD2 for therapy sensitization
Paper: Targeting FANCD2 for therapy sensitization. Changxian Shen, et al. Oncotarget. 2014 Jun;5(11):3426-3427. PMC4116492, F1
Possible Homo sapiens genes, matched automatically to the figure's text: CDK4, FANCD2, ATM, ATR

Caption: In response to DNA damage or replicaiton stress, ATM/CHK2 and ATR/CHK1 checkpoints are activated, thereby promoting DNA damage repair via multiple mechanisms including NER, HR and TLS. DNA damage repair intermediates activate ATM/CHK2 and ATR/CHK1 checkpoints. FANCD2-mediated signaling pathway is one of the key coordinators between ATM/ATR checkpoints and the repair system of NER, HR and TLS. Downregulation of FANCD2 by targeting RTK-PI3K-AKT-mTOR would sensitize cancer cells to DNA damage agents. Directly targeting FANCD2 (marked with X) could be a promising strategy for cancer therapy. AZD8055 (AstraZeneca), mTOR kinase inhibitor; MK2206 (Merck), AKT kinase inhibitor; PD0332991 (Pfizer), CDK4/6 kinase inhibitor; PF4708671 (Pfizer), S6K1 kinase inhibitor. NER, nucleotide excision repair; HR, homologous recombination; TLS, translesion DNA synthesis; RTK, receptor tyrosine kinase; IRS, insulin receptor substrate.
